Rcbtb2 mouse PMID:26291700
Organism: Mus musculus
Type: Gene Ontology causal activity model
Gene products: Rcbtb2

Activities:
1. activity of Rcbtb2 [mutant phenotype: PMID 26291700]
   occurs in: spleen [PMID 26291700]
   is causally upstream of or within cell population proliferation [mutant phenotype: PMID 26291700]
2. activity of Rcbtb2 [mutant phenotype: PMID 26291700]
   occurs in: bone marrow [PMID 26291700]
   is causally upstream of or within cell population proliferation [mutant phenotype: PMID 26291700]
3. activity of Rcbtb2 [mutant phenotype: PMID 26291700]
   is causally upstream of or within digestive tract development [mutant phenotype: PMID 26291700]
4. activity of Rcbtb2 [mutant phenotype: PMID 26291700]
   is causally upstream of or within liver development [mutant phenotype: PMID 26291700]
5. activity of Rcbtb2 [mutant phenotype: PMID 26291700]
   is causally upstream of or within lymph node development [mutant phenotype: PMID 26291700]
6. activity of Rcbtb2 [mutant phenotype: PMID 26291700]
   is causally upstream of or within spleen development [mutant phenotype: PMID 26291700]